Compound: Kansuinine B
KEGG compound C09122

Properties
- Formula: C38H42O14
- Exact mass: 722.2575
- Mol weight: 722.73

Classification
- Phytochemical compounds > Terpenoids > Diterpenoids (C20) > Others

Cross-references
- CAS: 57685-46-8
- PubChem: 11314
- ChEBI: 177455 6111
- KNApSAcK: C00003448
- J-GLOBAL: J31.881G
